Reaction: isoliquiritigenin (MNXM1106769) + H(+) (MNXM1) + O2 (MNXM735438) + NADPH (MNXM738702) = NADP(+) (MNXM5) + butein (MNXM736300) + H2O (WATER)
Mass and charge balanced.

The same reaction in each source database:
- ModelSEED: NADPH + O2 + H+ + Isoliquiritigenin = H2O + NADP + Butein

Names: RXN-8009.c; RXN-8009.v
EC numbers: 1.14.13.-
Source identifiers: ModelSEED rxn24561, ModelSEED rxn24562
MetaNetX MNXR177054
